AFF4 (AF4/FMR2 family, member 4)
Signalling relations curated in SPIKE. Organism: Homo sapiens.

- Upstream: ATR regulates (effect not stated) AFF4 by phosphorylation. Stokes et al (Comb Lab) [Stokes 2007, PMID 18077418]
- Upstream: ATM regulates (effect not stated) AFF4 by phosphorylation [Matsuoka 2007, PMID 17525332]
- Interacts with: MLLT3 (IP) [PMID 20153263]; MLLT1 (IP) [PMID 20153263]; MED19 (Y2H) [PMID 17145710]; TRAF2 (Y2H) [PMID 16189514, 17145710]; MED26 (Y2H) [PMID 17145710]; SIAH1 (Y2H) [PMID 16189514, 17145710]; MED10 (Y2H) [PMID 17145710]